Reaction: NADH (MNXM10) + acetyl-CoA (MNXM1104266) + FADH2 (MNXM1105762) + propanoyl-CoA (MNXM1364266) = FAD (MNXM1364149) + C5:0 fatty acyl-coa (MNXM164650) + CoA (MNXM727276) + NAD(+) (MNXM8) + H2O (WATER)
Not balanced or not checked.
Compounds:
- NADH (MNXM10; chebi:57945), C21H27N7O14P2, charge -2, SMILES NC(=O)C1=CN([C@@H]2O[C@H](COP(=O)([O-])OP(=O)([O-])OC[C@H]3O[C@@H](N4C=NC5=C4N=CN=C5N)[C@H](O)[C@@H]3O)[C@@H](O)[C@H]2O)C=CC1
- acetyl-CoA (MNXM1104266; chebi:57288), C23H34N7O17P3S, charge -4, SMILES CC(=O)SCCNC(=O)CCNC(=O)[C@H](O)C(C)(C)COP(=O)([O-])OP(=O)([O-])OC[C@H]1O[C@@H](N2C=NC3=C2N=CN=C3N)[C@H](O)[C@@H]1OP(=O)([O-])[O-]
- FADH2 (MNXM1105762; chebi:58307), C27H33N9O15P2, charge -2, SMILES CC1=CC2=C(C=C1C)N(C[C@H](O)[C@H](O)[C@H](O)COP(=O)([O-])OP(=O)([O-])OC[C@H]1O[C@@H](N3C=NC4=C3N=CN=C4N)[C@H](O)[C@@H]1O)C1=C(N2)C(=O)NC(=O)N1
- propanoyl-CoA (MNXM1364266; chebi:57392), C24H36N7O17P3S, charge -4, SMILES CCC(=O)SCCNC(=O)CCNC(=O)[C@H](O)C(C)(C)COP(=O)([O-])OP(=O)([O-])OC[C@H]1O[C@@H](N2C=NC3=C2N=CN=C3N)[C@H](O)[C@@H]1OP(=O)([O-])[O-]
- FAD (MNXM1364149; chebi:57692), C27H33N9O15P2, charge 0, SMILES CC1=CC2=C(C=C1C)N(C[C@H](O)[C@H](O)[C@H](O)COP(=O)(O)OP(=O)(O)OC[C@H]1O[C@@H](N3C=NC4=C3N=CN=C4N)[C@H](O)[C@@H]1O)C1=NC(=O)NC(=O)C1=N2
- C5:0 fatty acyl-coa (MNXM164650; biggM:c50coa)
- CoA (MNXM727276; chebi:57287), C21H32N7O16P3S, charge -4, SMILES CC(C)(COP(=O)([O-])OP(=O)([O-])OC[C@H]1O[C@@H](N2C=NC3=C2N=CN=C3N)[C@H](O)[C@@H]1OP(=O)([O-])[O-])[C@@H](O)C(=O)NCCC(=O)NCCS
- NAD(+) (MNXM8; chebi:57540), C21H26N7O14P2, charge -1, SMILES NC(=O)C1=CC=C[N+]([C@@H]2O[C@H](COP(=O)([O-])OP(=O)([O-])OC[C@H]3O[C@@H](N4C=NC5=C4N=CN=C5N)[C@H](O)[C@@H]3O)[C@@H](O)[C@H]2O)=C1
- H2O (WATER; mnx:WATER), H2O, charge 0, SMILES [H]O[H]

The same reaction in each source database:
- BiGG: Acetyl-CoA + Flavin adenine dinucleotide reduced + H+ + Nicotinamide adenine dinucleotide - reduced + Propanoyl-CoA = Coenzyme A + Flavin adenine dinucleotide oxidized + H2O H2O + Nicotinamide adenine dinucleotide + C5:0 fatty acyl-coa

Names: Beta oxidation of long chain fatty acid (odd chain)

Source identifiers: BiGG FAOXC5030m
MetaNetX MNXR99369
